Organism: Pseudomonas aeruginosa PAO1
Location: Cytoplasmic
General function: rRNA processing
Specific function: metalloendopeptidase activity

Gene Ontology
Function: metalloendopeptidase activity
Process: rRNA processing

Protein: conserved hypothetical protein (PA3982)